Reaction catalysed:
- acetate + ATP = acetyl phosphate + ADP
Rhea reactions: acetate + ATP = acetyl phosphate + ADP (RHEA:11352)
Cofactors recorded on its proteins: Mg(2+) (347), Mn(2+) (342)
Pathways recorded on its proteins:
- Metabolic intermediate biosynthesis; acetyl-CoA biosynthesis; acetyl-CoA from acetate (347)
- Amine and polyamine degradation; ethanolamine degradation (6)

Swiss-Prot proteins (353 in 334 organisms):
- Acaryochloris marina (strain MBIC 11017): ackA (B0CB11)
- Acetivibrio thermocellus (strain ATCC 27405 / DSM 1237 / JCM 9322 / NBRC 103400 / NCIMB 10682 / NRRL B-4536 / VPI 7372) (Clostridium thermocellum): ackA (O52594)
- Acholeplasma laidlawii (strain PG-8A): ackA (A9NFI4)
- Actinobacillus pleuropneumoniae serotype 3 (strain JL03): ackA (B0BNS1)
- Actinobacillus pleuropneumoniae serotype 5b (strain L20): ackA (A3N011)
- Actinobacillus pleuropneumoniae serotype 7 (strain AP76): ackA (B3H169)
- Agathobacter rectalis (strain ATCC 33656 / DSM 3377 / JCM 17463 / KCTC 5835 / VPI 0990) (Eubacterium rectale): ackA (C4Z917)
- Aliivibrio fischeri (strain ATCC 700601 / ES114) (Vibrio fischeri): ackA1 (Q5E6L4), ackA2 (Q5DZD2)
- Alkaliphilus metalliredigens (strain QYMF): ackA (A6TRU6)
- Anoxybacillus flavithermus (strain DSM 21510 / WK1): ackA (B7GGR2)
- Arthrobacter sp. (strain FB24): ackA (A0JZZ4)
- Aspergillus nidulans (strain FGSC A4 / ATCC 38163 / CBS 112.46 / NRRL 194 / M139) (Emericella nidulans): AN4914 (Q5B3G6)
- Aster yellows witches'-broom phytoplasma (strain AYWB): ackA (Q2NIR6)
- Azobacteroides pseudotrichonymphae genomovar. CFP2: ackA (B6YQE9)
- Bacillus anthracis: ackA (Q81KV0)
- Bacillus cereus (strain ATCC 10987 / NRS 248): ackA (Q72Z96)
- Bacillus cereus (strain ATCC 14579 / DSM 31 / CCUG 7414 / JCM 2152 / NBRC 15305 / NCIMB 9373 / NCTC 2599 / NRRL B-3711): ackA (Q817C0)
- Bacillus cereus (strain ZK / E33L): ackA (Q633F8)
- Bacillus cytotoxicus (strain DSM 22905 / CIP 110041 / 391-98 / NVH 391-98): ackA (A7GTR9)
- Bacillus licheniformis (strain ATCC 14580 / DSM 13 / JCM 2505 / CCUG 7422 / NBRC 12200 / NCIMB 9375 / NCTC 10341 / NRRL NRS-1264 / Gibson 46): ackA (Q65G65)
- Bacillus mycoides (strain KBAB4) (Bacillus weihenstephanensis): ackA (A9VKE9)
- Bacillus subtilis (strain 168): ackA (P37877)
- Bacillus thuringiensis subsp. konkukian (strain 97-27): ackA (Q6HCP0)
- Bacillus velezensis (strain DSM 23117 / BGSC 10A6 / LMG 26770 / FZB42) (Bacillus amyloliquefaciens subsp. plantarum): ackA (A7Z7M2)
- Bacteroides fragilis (strain ATCC 25285 / DSM 2151 / CCUG 4856 / JCM 11019 / LMG 10263 / NCTC 9343 / Onslow / VPI 2553 / EN-2): ackA (Q5LI41)
- Bacteroides fragilis (strain YCH46): ackA (Q64Z48)
- Bacteroides thetaiotaomicron (strain ATCC 29148 / DSM 2079 / JCM 5827 / CCUG 10774 / NCTC 10582 / VPI-5482 / E50): ackA (Q8A1G8)
- Baumannia cicadellinicola subsp. Homalodisca coagulata: ackA (Q1LT88)
- Borrelia duttonii (strain Ly): ackA (B5RMH1)
- Borrelia garinii subsp. bavariensis (strain ATCC BAA-2496 / DSM 23469 / PBi) (Borreliella bavariensis): ackA (Q660Q0)
- Borrelia hermsii (strain HS1 / DAH): ackA (B2S0W8)
- Borrelia recurrentis (strain A1): ackA (B5RPW7)
- Borrelia turicatae (strain 91E135): ackA (A1R050)
- Borreliella burgdorferi (strain ATCC 35210 / DSM 4680 / CIP 102532 / B31) (Borrelia burgdorferi): ackA (O51567)
- Borreliella burgdorferi (strain ZS7) (Borrelia burgdorferi): ackA (B7J2I0)
- Brachyspira hyodysenteriae (strain ATCC 49526 / WA1): ackA (C0QWN8)
- Buchnera aphidicola subsp. Acyrthosiphon pisum (strain APS) (Acyrthosiphon pisum symbiotic bacterium): ackA (P57272)
- Buchnera aphidicola subsp. Baizongia pistaciae (strain Bp): ackA (Q89AS8)
- Buchnera aphidicola subsp. Cinara cedri (strain Cc): ackA (Q057V8)
- Buchnera aphidicola subsp. Schizaphis graminum (strain Sg): ackA (Q8K9W6)
- Caldanaerobacter subterraneus subsp. tengcongensis (strain DSM 15242 / JCM 11007 / NBRC 100824 / MB4) (Thermoanaerobacter tengcongensis): ackA (Q8R9V4)
- Caldicellulosiruptor bescii (strain ATCC BAA-1888 / DSM 6725 / KCTC 15123 / Z-1320) (Anaerocellum thermophilum): ackA (B9MJT3)
- Caldicellulosiruptor saccharolyticus (strain ATCC 43494 / DSM 8903 / Tp8T 6331): ackA (A4XL40)
- Campylobacter concisus (strain 13826): ackA (A7ZDP4)
- Campylobacter curvus (strain 525.92): ackA (A7GYC8)
- Campylobacter fetus subsp. fetus (strain 82-40): ackA (A0RP54)
- Campylobacter hominis (strain ATCC BAA-381 / DSM 21671 / CCUG 45161 / LMG 19568 / NCTC 13146 / CH001A): ackA (A7I2H6)
- Campylobacter jejuni (strain RM1221): ackA (Q5HV92)
- Campylobacter jejuni subsp. doylei (strain ATCC BAA-1458 / RM4099 / 269.97): ackA (A7H4D5)
- Campylobacter jejuni subsp. jejuni serotype O:2 (strain ATCC 700819 / NCTC 11168): ackA (Q9PPL8)
- Campylobacter jejuni subsp. jejuni serotype O:23/36 (strain 81-176): ackA (A1VZ44)
- Campylobacter jejuni subsp. jejuni serotype O:6 (strain 81116 / NCTC 11828): ackA (A8FLB9)
- Campylobacter lari (strain RM2100 / D67 / ATCC BAA-1060): ackA (B9KFY4)
- Carboxydothermus hydrogenoformans (strain ATCC BAA-161 / DSM 6008 / Z-2901): ackA (Q3AC47)
- Chaetomium globosum (strain ATCC 6205 / CBS 148.51 / DSM 1962 / NBRC 6347 / NRRL 1970) (Soil fungus): CHGG_02760 (Q2HAJ4)
- Chlorante-Aster yellows phytoplasma: ackA (O05278)
- Chloroherpeton thalassium (strain ATCC 35110 / GB-78): ackA (B3QV27)
- Chromobacterium violaceum (strain ATCC 12472 / DSM 30191 / JCM 1249 / CCUG 213 / NBRC 12614 / NCIMB 9131 / NCTC 9757 / MK): ackA (Q7NXU5)
- Clavibacter michiganensis subsp. michiganensis (strain NCPPB 382): ackA (A5CPD5)
- Clavibacter sepedonicus (Clavibacter michiganensis subsp. sepedonicus): ackA (B0RIG4)
- Clostridioides difficile (strain 630) (Peptoclostridium difficile): ackA (Q18B36), eutQ (Q187N7)
- Clostridium acetobutylicum (strain ATCC 824 / DSM 792 / JCM 1419 / IAM 19013 / LMG 5710 / NBRC 13948 / NRRL B-527 / VKM B-1787 / 2291 / W): ackA (P71104)
- Clostridium beijerinckii (strain ATCC 51743 / NCIMB 8052) (Clostridium acetobutylicum): ackA (A6LSL7)
- Clostridium botulinum (strain 657 / Type Ba4): ackA (C3L0F7)
- Clostridium botulinum (strain ATCC 19397 / Type A): ackA (A7FW24)
- Clostridium botulinum (strain Alaska E43 / Type E3): ackA (B2V4D1)
- Clostridium botulinum (strain Eklund 17B / Type B): ackA (B2TJ17)
- Clostridium botulinum (strain Hall / ATCC 3502 / NCTC 13319 / Type A): ackA (A5I4N7)
- Clostridium botulinum (strain Kyoto / Type A2): ackA (C1FSN0)
- Clostridium botulinum (strain Langeland / NCTC 10281 / Type F): ackA (A7GG48)
- Clostridium botulinum (strain Loch Maree / Type A3): ackA (B1KWP9)
- Clostridium botulinum (strain Okra / Type B1): ackA (B1II90)
- Clostridium kluyveri (strain ATCC 8527 / DSM 555 / NBRC 12016 / NCIMB 10680 / K1): ackA (A5N802)
- Clostridium novyi (strain NT): ackA (A0Q0Z5)
- Clostridium perfringens (strain 13 / Type A): ackA1 (Q8XNW5), ackA2 (Q8XJN2)
- Clostridium tetani (strain Massachusetts / E88): ackA (Q895N2)
- Coprothermobacter proteolyticus (strain ATCC 35245 / DSM 5265 / OCM 4 / BT): ackA (B5Y7W0)
- Corynebacterium aurimucosum (strain ATCC 700975 / DSM 44827 / CIP 107346 / CN-1) (Corynebacterium nigricans): ackA (C3PJJ2)
- Corynebacterium diphtheriae (strain ATCC 700971 / NCTC 13129 / Biotype gravis): ackA (Q6NF47)
- Corynebacterium efficiens (strain DSM 44549 / YS-314 / AJ 12310 / JCM 11189 / NBRC 100395): ackA (Q8FMB7)
- Corynebacterium glutamicum (strain ATCC 13032 / DSM 20300 / JCM 1318 / BCRC 11384 / CCUG 27702 / LMG 3730 / NBRC 12168 / NCIMB 10025 / NRRL B-2784 / 534): ackA (P77845)
- Corynebacterium glutamicum (strain R): ackA (A4QHF4)
- Corynebacterium jeikeium (strain K411): ackA (Q4JXQ4)
- Cronobacter sakazakii (strain ATCC BAA-894) (Enterobacter sakazakii): ackA (A7MH28)
- Cryptococcus deneoformans (strain B-3501A) (Cryptococcus neoformans var. neoformans serotype D): CNBN1520 (P0CL99)
- Cryptococcus deneoformans (strain JEC21 / ATCC MYA-565) (Cryptococcus neoformans var. neoformans serotype D): CNN01560 (P0CL98)
- Cyanothece sp. (strain PCC 7425 / ATCC 29141): ackA (B8HVB6)
- Deinococcus deserti (strain DSM 17065 / CIP 109153 / LMG 22923 / VCD115): ackA (C1D087)
- Deinococcus geothermalis (strain DSM 11300 / CIP 105573 / AG-3a): ackA (Q1J2C9)
- Deinococcus radiodurans (strain ATCC 13939 / DSM 20539 / JCM 16871 / CCUG 27074 / LMG 4051 / NBRC 15346 / NCIMB 9279 / VKM B-1422 / R1): ackA (Q9RR92)
- Desulfitobacterium hafniense (strain DSM 10664 / DCB-2): ackA (B8FRT2)
- Desulfitobacterium hafniense (strain Y51): ackA (Q24U35)
- Desulforamulus reducens (strain ATCC BAA-1160 / DSM 100696 / MI-1) (Desulfotomaculum reducens): ackA (A4J6A8)
- Desulfotalea psychrophila (strain LSv54 / DSM 12343): ackA (Q6AQT5)
- Desulfovibrio desulfuricans (strain ATCC 27774 / DSM 6949 / MB): ackA (B8J374)
- Dichelobacter nodosus (strain VCS1703A): ackA (A5EVU0)
- Dictyoglomus thermophilum (strain ATCC 35947 / DSM 3960 / H-6-12): ackA (B5YDP7)
- Dictyoglomus turgidum (strain DSM 6724 / Z-1310): ackA (B8E191)
- Ectopseudomonas mendocina (strain ymp) (Pseudomonas mendocina): ackA (A4XYH6)
- Endomicrobium trichonymphae: ackA (B1GZX0)
- Enterococcus faecalis (strain ATCC 700802 / V583): ackA (Q833H0)
- Erwinia tasmaniensis (strain DSM 17950 / CFBP 7177 / CIP 109463 / NCPPB 4357 / Et1/99): ackA (B2VIP6)
- Escherichia coli (strain K12): ackA (P0A6A3), eutP (P76556), eutQ (P76555)
- Escherichia coli O157:H7: ackA (P0A6A5)
- Escherichia coli O6:H1 (strain CFT073 / ATCC 700928 / UPEC): ackA (P0A6A4)
- Exiguobacterium artemiae (strain DSM 17290 / CCUG 55495 / CIP 109462 / JCM 13490 / 255-15) (Exiguobacterium sibiricum): ackA (B1YKC5)
- Exiguobacterium sp. (strain ATCC BAA-1283 / AT1b): ackA (C4L493)
- Fervidobacterium nodosum (strain ATCC 35602 / DSM 5306 / Rt17-B1): ackA (A7HL30)
- Finegoldia magna (strain ATCC 29328 / DSM 20472 / WAL 2508) (Peptostreptococcus magnus): ackA (B0S1N0)
- Flavobacterium johnsoniae (strain ATCC 17061 / DSM 2064 / JCM 8514 / BCRC 14874 / CCUG 350202 / NBRC 14942 / NCIMB 11054 / UW101) (Cytophaga johnsonae): ackA (A5FE24)
- Francisella tularensis subsp. holarctica (strain OSU18): ackA (Q0BPA5)
- Fructilactobacillus sanfranciscensis (Lactobacillus sanfranciscensis): ackA (Q9F1X7)
- Fusobacterium nucleatum subsp. nucleatum (strain ATCC 25586 / DSM 15643 / BCRC 10681 / CIP 101130 / JCM 8532 / KCTC 2640 / LMG 13131 / VPI 4355): ackA (Q8RED7)
- Gemmatimonas aurantiaca (strain DSM 14586 / JCM 11422 / NBRC 100505 / T-27): ackA (C1A9T6)
- Geobacillus kaustophilus (strain HTA426): ackA (Q5KW66)
- Geobacillus sp. (strain WCH70): ackA (C5D683)
- Geobacter metallireducens (strain ATCC 53774 / DSM 7210 / GS-15): ackA (Q39WV0)
- Geobacter sulfurreducens (strain ATCC 51573 / DSM 12127 / PCA): ackA (Q749N5)
- Glaesserella parasuis serovar 5 (strain SH0165) (Haemophilus parasuis): ackA (B8F420)
- Gloeobacter violaceus (strain ATCC 29082 / PCC 7421): ackA (Q7NLW9)
- Gloeothece citriformis (strain PCC 7424) (Cyanothece sp. (strain PCC 7424)): ackA (B7KGG9)
- Haemophilus ducreyi (strain 35000HP / ATCC 700724): ackA (Q7VLI5)
- Haemophilus influenzae (strain 86-028NP): ackA (Q4QL95)
- Haemophilus influenzae (strain ATCC 51907 / DSM 11121 / KW20 / Rd): ackA (P44406)
- Haemophilus influenzae (strain PittEE): ackA (A5UCQ6)
- Haemophilus influenzae (strain PittGG): ackA (A5UIW8)
- Halalkalibacterium halodurans (strain ATCC BAA-125 / DSM 18197 / FERM 7344 / JCM 9153 / C-125) (Bacillus halodurans): ackA (Q9K815)
- Halothermothrix orenii (strain H 168 / OCM 544 / DSM 9562): ackA (B8CWV8)
- Helicobacter acinonychis (strain Sheeba): ackA (Q17WE3)
- Helicobacter hepaticus (strain ATCC 51449 / 3B1): ackA (Q7VGL3)
- Helicobacter pylori (strain J99 / ATCC 700824) (Campylobacter pylori J99): ackA (Q9ZKU5)
- Helicobacter pylori (strain Shi470): ackA (B2UU54)
- Heliobacterium modesticaldum (strain ATCC 51547 / Ice1): ackA (B0TGV2)
- Histophilus somni (strain 129Pt) (Haemophilus somnus): ackA (Q0I3R3)
- Histophilus somni (strain 2336) (Haemophilus somnus): ackA (B0UTZ5)
- Kocuria rhizophila (strain ATCC 9341 / DSM 348 / NBRC 103217 / DC2201): ackA (B2GKK6)
- Lachnoclostridium phytofermentans (strain ATCC 700394 / DSM 18823 / ISDg) (Clostridium phytofermentans): ackA (A9KNV3)
- Lacticaseibacillus paracasei (strain ATCC 334 / BCRC 17002 / CCUG 31169 / CIP 107868 / KCTC 3260 / NRRL B-441) (Lactobacillus paracasei): ackA (Q03CP2)
- Lactiplantibacillus plantarum (strain ATCC BAA-793 / NCIMB 8826 / WCFS1) (Lactobacillus plantarum): ackA (Q88V41)
- Lactococcus lactis subsp. lactis (strain IL1403) (Streptococcus lactis): ackA1 (Q9CE35), ackA2 (Q9CE36)
- Latilactobacillus sakei subsp. sakei (strain 23K) (Lactobacillus sakei subsp. sakei): ackA1 (Q9X4M1)
- Lawsonia intracellularis (strain PHE/MN1-00): ackA (Q1MRP0)
- Leifsonia xyli subsp. xyli (strain CTCB07): ackA (Q6AGY7)
- Limosilactobacillus fermentum (strain NBRC 3956 / LMG 18251) (Lactobacillus fermentum): ackA (B2GB54)
- Listeria innocua serovar 6a (strain ATCC BAA-680 / CLIP 11262): ackA1 (Q92BD4), ackA2 (Q92CN9)
- Listeria monocytogenes serotype 4b (strain F2365): ackA1 (Q720R2), ackA2 (Q71Z86)
- Listeria monocytogenes serovar 1/2a (strain ATCC BAA-679 / EGD-e): ackA1 (Q8Y6V0), ackA2 (Q8Y7V1)
- Macrococcoides caseolyticum (strain JCSC5402) (Macrococcus caseolyticus): ackA (B9E7B7)
- Mannheimia succiniciproducens (strain KCTC 0769BP / MBEL55E): ackA (Q65TV4)
- Maridesulfovibrio salexigens (strain ATCC 14822 / DSM 2638 / NCIMB 8403 / VKM B-1763) (Desulfovibrio salexigens): ackA (C6BYL8)
- Mesoplasma florum (strain ATCC 33453 / NBRC 100688 / NCTC 11704 / L1) (Acholeplasma florum): ackA (Q6F273)
- Methanosarcina acetivorans (strain ATCC 35395 / DSM 2834 / JCM 12185 / C2A): ackA (Q8TK19)
- Methanosarcina barkeri (strain Fusaro / DSM 804): ackA (Q46BI1)
- Methanosarcina mazei (Methanosarcina frisia): ackA (P0CW04)
- Methanosarcina mazei (strain ATCC BAA-159 / DSM 3647 / Goe1 / Go1 / JCM 11833 / OCM 88) (Methanosarcina frisia): ackA (P0CW05)
- Methanosarcina thermophila: ackA (P38502)
- Methylocella silvestris (strain DSM 15510 / CIP 108128 / LMG 27833 / NCIMB 13906 / BL2): ackA (B8EIS2)
- Micrococcus luteus (strain ATCC 4698 / DSM 20030 / JCM 1464 / CCM 169 / CCUG 5858 / IAM 1056 / NBRC 3333 / NCIMB 9278 / NCTC 2665 / VKM Ac-2230) (Micrococcus lysodeikticus): ackA (C5C8D9)
- Microcystis aeruginosa (strain NIES-843 / IAM M-2473): ackA (B0JMT8)
- Moorella thermoacetica (strain ATCC 39073 / JCM 9320): ackA (Q2RJY3)
- Mycobacterium avium (strain 104): ackA (A0QLU8)
- Mycobacterium bovis (strain ATCC BAA-935 / AF2122/97): ackA (P63410)
- Mycobacterium marinum (strain ATCC BAA-535 / M): ackA (B2HPZ3)
- Mycobacterium sp. (strain JLS): ackA (A3PTW3)
- Mycobacterium sp. (strain KMS): ackA (A1UAA8)
- Mycobacterium sp. (strain MCS): ackA (Q1BEM5)
- Mycobacterium tuberculosis (strain ATCC 25618 / H37Rv): ackA (P9WQH1)
- Mycobacterium tuberculosis (strain CDC 1551 / Oshkosh): ackA (P9WQH0)
- Mycolicibacterium gilvum (strain PYR-GCK) (Mycobacterium gilvum (strain PYR-GCK)): ackA (A4T166)
- Mycolicibacterium paratuberculosis (strain ATCC BAA-968 / K-10) (Mycobacterium paratuberculosis): ackA (Q73T33)
- Mycolicibacterium smegmatis (strain ATCC 700084 / mc(2)155) (Mycobacterium smegmatis): ackA (A0QQK1)
- Mycolicibacterium vanbaalenii (strain DSM 7251 / JCM 13017 / BCRC 16820 / KCTC 9966 / NRRL B-24157 / PYR-1) (Mycobacterium vanbaalenii): ackA (A1T2Y9)
- Mycoplasma capricolum subsp. capricolum (strain California kid / ATCC 27343 / NCTC 10154): ackA (Q49113)
- Mycoplasma mycoides subsp. mycoides SC (strain CCUG 32753 / NCTC 10114 / PG1): ackA (Q6MTX5)
- Mycoplasmoides gallisepticum (strain R(low / passage 15 / clone 2)) (Mycoplasma gallisepticum): ackA (Q7NAZ6)
- Mycoplasmoides genitalium (strain ATCC 33530 / DSM 19775 / NCTC 10195 / G37) (Mycoplasma genitalium): ackA (P47599)
- Mycoplasmoides pneumoniae (strain ATCC 29342 / M129 / Subtype 1) (Mycoplasma pneumoniae): ackA (P75245)
- Mycoplasmopsis pulmonis (strain UAB CTIP) (Mycoplasma pulmonis): ackA (Q98QX2)
- Natranaerobius thermophilus (strain ATCC BAA-1301 / DSM 18059 / JW/NM-WN-LF): ackA (B2A8I5)
- Neisseria meningitidis serogroup A / serotype 4A (strain DSM 15465 / Z2491): ackA1 (Q9JTM0), ackA2 (Q9JT07)
- Neisseria meningitidis serogroup B (strain ATCC BAA-335 / MC58): ackA1 (Q9JYM1), ackA2 (Q9K0X1)
- Neurospora crassa (strain ATCC 24698 / 74-OR23-1A / CBS 708.71 / DSM 1257 / FGSC 987): B12J7.040 (Q7SH17)
- Nitratidesulfovibrio vulgaris (strain ATCC 29579 / DSM 644 / CCUG 34227 / NCIMB 8303 / VKM B-1760 / Hildenborough) (Desulfovibrio vulgaris): ackA (Q726S6)
- Nitratidesulfovibrio vulgaris (strain DP4) (Desulfovibrio vulgaris): ackA (A1VAA0)
- Nitratidesulfovibrio vulgaris (strain DSM 19637 / Miyazaki F) (Desulfovibrio vulgaris): ackA (B8DMG5)
- Nitrobacter hamburgensis (strain DSM 10229 / NCIMB 13809 / X14): ackA (Q1QPW6)
- Nocardia farcinica (strain IFM 10152): ackA (Q5YNP4)
- Nostoc punctiforme (strain ATCC 29133 / PCC 73102): ackA (B2J068)
- Nostoc sp. (strain PCC 7120 / SAG 25.82 / UTEX 2576): ackA (Q8YU00)
- Oceanobacillus iheyensis (strain DSM 14371 / CIP 107618 / JCM 11309 / KCTC 3954 / HTE831): ackA (Q8EPB9)
- Oleidesulfovibrio alaskensis (strain ATCC BAA-1058 / DSM 17464 / G20) (Desulfovibrio alaskensis): ackA (Q30WB0)
- Onion yellows phytoplasma (strain OY-M): ackA (Q6YR57)
- Parabacteroides distasonis (strain ATCC 8503 / DSM 20701 / CIP 104284 / JCM 5825 / NCTC 11152): ackA (A6LHA9)
- Pasteurella multocida (strain Pm70): ackA (P57866)
- Pectobacterium atrosepticum (strain SCRI 1043 / ATCC BAA-672) (Erwinia carotovora subsp. atroseptica): ackA (Q6D2Q6)
- Pectobacterium carotovorum subsp. carotovorum (strain PC1): ackA (C6DA54)
- Phocaeicola vulgatus (strain ATCC 8482 / DSM 1447 / JCM 5826 / CCUG 4940 / NBRC 14291 / NCTC 11154) (Bacteroides vulgatus): ackA (A6KXS0)
- Photobacterium profundum (strain SS9): ackA1 (Q6LNF6), ackA2 (Q6LLD4)
- Photorhabdus laumondii subsp. laumondii (strain DSM 15139 / CIP 105565 / TT01) (Photorhabdus luminescens subsp. laumondii): ackA (Q7N2I1)
- Phytoplasma australiense: ackA (B1V924)
- Phytoplasma mali (strain AT): ackA (B3QZW9)
- Porphyromonas gingivalis (strain ATCC 33277 / DSM 20709 / CIP 103683 / JCM 12257 / NCTC 11834 / 2561): ackA (B2RK02)
- Porphyromonas gingivalis (strain ATCC BAA-308 / W83): ackA (Q7MVI0)
- Proteus mirabilis (strain HI4320): ackA (B4EZD9)
- Protochlamydia amoebophila (strain UWE25): ackA (Q6MBG3)
- Pseudarthrobacter chlorophenolicus (strain ATCC 700700 / DSM 12829 / CIP 107037 / JCM 12360 / KCTC 9906 / NCIMB 13794 / A6) (Arthrobacter chlorophenolicus): ackA (B8HF37)
- Pseudomonas aeruginosa (strain ATCC 15692 / DSM 22644 / CIP 104116 / JCM 14847 / LMG 12228 / 1C / PRS 101 / PAO1): ackA (Q9I5A4)
- Pseudomonas aeruginosa (strain LESB58): ackA (B7UYA0)
- Pseudomonas aeruginosa (strain UCBPP-PA14): ackA (Q02HZ4)
- Pseudomonas paraeruginosa (strain DSM 24068 / PA7) (Pseudomonas aeruginosa (strain PA7)): ackA (A6VAE3)
- Pseudothermotoga lettingae (strain ATCC BAA-301 / DSM 14385 / NBRC 107922 / TMO) (Thermotoga lettingae): ackA (A8F3X9)
- Rhizobium meliloti (Ensifer meliloti) (Sinorhizobium meliloti): ackA (Q9X449)
- Rhizobium meliloti (strain 1021) (Ensifer meliloti) (Sinorhizobium meliloti): ackA (P58382)
- Rhodopseudomonas palustris (strain ATCC BAA-98 / CGA009): ackA (Q6N143)
- Rhodopseudomonas palustris (strain TIE-1): ackA (B3QA57)
- Rickettsia akari (strain Hartford): ackA (A8GM71)
- Rickettsia felis (strain ATCC VR-1525 / URRWXCal2) (Rickettsia azadi): ackA (Q4UNB0)
- Rickettsia prowazekii (strain Madrid E): ackA (Q9ZE38)
- Rickettsia typhi (strain ATCC VR-144 / Wilmington): ackA (Q68XX8)
- Rippkaea orientalis (strain PCC 8801 / RF-1) (Cyanothece sp. (strain PCC 8801)): ackA (B7K4D0)
- Ruminiclostridium cellulolyticum (strain ATCC 35319 / DSM 5812 / JCM 6584 / H10) (Clostridium cellulolyticum): ackA (B8I447)
- Salmonella typhi: ackA (P63412), eutP (P0A209)
- Salmonella typhimurium (strain LT2 / SGSC1412 / ATCC 700720): ackA (P63411), eutP (P0A208), eutQ (Q9ZFV5)
- Serratia proteamaculans (strain 568): ackA (A8GH24)
- Shewanella amazonensis (strain ATCC BAA-1098 / SB2B): ackA (A1S5P6)
- Shewanella baltica (strain OS155 / ATCC BAA-1091): ackA (A3D600)
- Shewanella baltica (strain OS185): ackA (A6WPT9)
- Shewanella baltica (strain OS195): ackA (A9L605)
- Shewanella baltica (strain OS223): ackA (B8EEJ1)
- Shewanella frigidimarina (strain NCIMB 400): ackA (Q080J4)
- Shewanella loihica (strain ATCC BAA-1088 / PV-4): ackA (A3QFL1)
- Shewanella oneidensis (strain ATCC 700550 / JCM 31522 / CIP 106686 / LMG 19005 / NCIMB 14063 / MR-1): ackA (Q8ED55)
- Shewanella pealeana (strain ATCC 700345 / ANG-SQ1): ackA (A8H356)
- Shewanella putrefaciens (strain CN-32 / ATCC BAA-453): ackA (A4Y819)
- Shewanella sp. (strain ANA-3): ackA (A0KVG7)
- Shewanella sp. (strain MR-4): ackA (Q0HK48)
- Shewanella sp. (strain MR-7): ackA (Q0HWE9)
- Shewanella sp. (strain W3-18-1): ackA (A1RIH0)
- Shewanella woodyi (strain ATCC 51908 / MS32): ackA (B1KJX4)
- Shouchella clausii (strain KSM-K16) (Alkalihalobacillus clausii): ackA (Q5WED5)
- Sodalis glossinidius (strain morsitans): ackA (Q2NSJ4)
- Solibacter usitatus (strain Ellin6076): ackA (Q022T0)
- Staphylococcus aureus (strain COL): ackA (Q5HF63)
- Staphylococcus aureus (strain JH1): ackA (A6U2H8)
- Staphylococcus aureus (strain JH9): ackA (A5ITN4)
- Staphylococcus aureus (strain MRSA252): ackA (Q6GFZ6)
- Staphylococcus aureus (strain MSSA476): ackA (Q6G8L6)
- Staphylococcus aureus (strain MW2): ackA (Q8NW53)
- Staphylococcus aureus (strain Mu3 / ATCC 700698): ackA (A7X3E0)
- Staphylococcus aureus (strain Mu50 / ATCC 700699): ackA (Q931P6)
- Staphylococcus aureus (strain N315): ackA (Q99TF2)
- Staphylococcus aureus (strain NCTC 8325 / PS 47): ackA (Q2FXL5)
- Staphylococcus aureus (strain Newman): ackA (A6QHP5)
- Staphylococcus aureus (strain USA300 / TCH1516): ackA (A8Z2M7)
- Staphylococcus aureus (strain USA300): ackA (Q2FG27)
- Staphylococcus aureus (strain bovine RF122 / ET3-1): ackA (Q2YTC9)
- Staphylococcus carnosus (strain TM300): ackA (B9DN93)
- Staphylococcus epidermidis (strain ATCC 12228 / FDA PCI 1200): ackA (Q8CS60)
- Staphylococcus epidermidis (strain ATCC 35984 / DSM 28319 / BCRC 17069 / CCUG 31568 / BM 3577 / RP62A): ackA (Q5HNJ4)
- Staphylococcus haemolyticus (strain JCSC1435): ackA (Q4L752)
- Staphylococcus saprophyticus subsp. saprophyticus (strain ATCC 15305 / DSM 20229 / NCIMB 8711 / NCTC 7292 / S-41): ackA (Q49YE2)
- Streptococcus agalactiae serotype III (strain NEM316): ackA (Q8E7I7)
- Streptococcus agalactiae serotype Ia (strain ATCC 27591 / A909 / CDC SS700): ackA (Q3K3K1)
- Streptococcus agalactiae serotype V (strain ATCC BAA-611 / 2603 V/R): ackA (Q8E231)
- Streptococcus equi subsp. equi (strain 4047): ackA (C0M6X6)
- Streptococcus equi subsp. zooepidemicus (strain H70): ackA (C0MEF7)
- Streptococcus equi subsp. zooepidemicus (strain MGCS10565): ackA (B4U063)
- Streptococcus gordonii (strain Challis / ATCC 35105 / BCRC 15272 / CH1 / DL1 / V288): ackA (A8AZH2)
- Streptococcus mutans serotype c (strain ATCC 700610 / UA159): ackA (Q8DS57)
- Streptococcus pneumoniae (strain 70585): ackA (C1CA89)
- Streptococcus pneumoniae (strain ATCC 700669 / Spain 23F-1): ackA (B8ZPA4)
- Streptococcus pneumoniae (strain ATCC BAA-255 / R6): ackA (P63414)
- Streptococcus pneumoniae (strain Hungary19A-6): ackA (B1I9A0)
- Streptococcus pneumoniae (strain JJA): ackA (C1CGX4)
- Streptococcus pneumoniae (strain P1031): ackA (C1CMZ0)
- Streptococcus pneumoniae (strain Taiwan19F-14): ackA (C1CTV0)
- Streptococcus pneumoniae serotype 19F (strain G54): ackA (B5E2W4)
- Streptococcus pneumoniae serotype 2 (strain D39 / NCTC 7466): ackA (Q04IC8)
- Streptococcus pneumoniae serotype 4 (strain ATCC BAA-334 / TIGR4): ackA (P63413)
- Streptococcus pyogenes serotype M1: ackA (P63415)
- Streptococcus pyogenes serotype M12 (strain MGAS2096): ackA (Q1JE09)
- Streptococcus pyogenes serotype M12 (strain MGAS9429): ackA (Q1JNW6)
- Streptococcus pyogenes serotype M18 (strain MGAS8232): ackA (Q8P2X6)
- Streptococcus pyogenes serotype M2 (strain MGAS10270): ackA (Q1JJ12)
- Streptococcus pyogenes serotype M28 (strain MGAS6180): ackA (Q48VQ0)
- Streptococcus pyogenes serotype M3 (strain ATCC BAA-595 / MGAS315): ackA (P0CZ46)
- Streptococcus pyogenes serotype M3 (strain SSI-1): ackA (P0CZ47)
- Streptococcus pyogenes serotype M4 (strain MGAS10750): ackA (Q1J8W0)
- Streptococcus pyogenes serotype M49 (strain NZ131): ackA (B5XJD9)
- Streptococcus pyogenes serotype M5 (strain Manfredo): ackA (A2RC62)
- Streptococcus pyogenes serotype M6 (strain ATCC BAA-946 / MGAS10394): ackA (Q5XE86)
- Streptococcus suis (strain 05ZYH33): ackA (A4VSL6)
- Streptococcus thermophilus (strain ATCC BAA-491 / LMD-9): ackA (Q03IL2)
- Streptococcus uberis (strain ATCC BAA-854 / 0140J): ackA (B9DT06)
- Streptomyces avermitilis (strain ATCC 31267 / DSM 46492 / JCM 5070 / NBRC 14893 / NCIMB 12804 / NRRL 8165 / MA-4680): ackA (Q82JD1)
- Streptomyces coelicolor (strain ATCC BAA-471 / A3(2) / M145): ackA (Q9L298)
- Streptomyces griseus subsp. griseus (strain JCM 4626 / CBS 651.72 / NBRC 13350 / KCC S-0626 / ISP 5235): ackA (B1W052)
- Stutzerimonas stutzeri (strain A1501) (Pseudomonas stutzeri): ackA (A4VIM1)
- Sulfurimonas denitrificans (strain ATCC 33889 / DSM 1251) (Thiomicrospira denitrificans (strain ATCC 33889 / DSM 1251)): ackA (Q30UJ4)
- Sulfurovum sp. (strain NBC37-1): ackA (A6QBT0)
- Symbiobacterium thermophilum (strain DSM 24528 / JCM 14929 / IAM 14863 / T): ackA (Q67L76)
- Synechococcus sp. (strain JA-2-3B'a(2-13)) (Cyanobacteria bacterium Yellowstone B-Prime): ackA (Q2JLQ2)
- Synechococcus sp. (strain JA-3-3Ab) (Cyanobacteria bacterium Yellowstone A-Prime): ackA (Q2JRF6)
- Synechocystis sp. (strain ATCC 27184 / PCC 6803 / Kazusa): ackA (P73162)
- Syntrophobacter fumaroxidans (strain DSM 10017 / MPOB): ackA (A0LIB0)
- Syntrophomonas wolfei subsp. wolfei (strain DSM 2245B / Goettingen): ackA (Q0AYW5)
- Thermoanaerobacter pseudethanolicus (strain ATCC 33223 / 39E) (Clostridium thermohydrosulfuricum): ackA (B0K9Y6)
- Thermoanaerobacterium thermosaccharolyticum (strain ATCC 7956 / DSM 571 / NCIMB 9385 / NCA 3814 / NCTC 13789 / WDCM 00135 / 2032) (Clostridium thermosaccharolyticum): ackA (Q59331)
- Thermosipho africanus (strain TCF52B): ackA (B7IDH3)
- Thermosipho melanesiensis (strain DSM 12029 / CIP 104789 / BI429): ackA (A6LMG9)
- Thermosynechococcus vestitus (strain NIES-2133 / IAM M-273 / BP-1): ackA (Q8DGH7)
- Thermotoga maritima (strain ATCC 43589 / DSM 3109 / JCM 10099 / NBRC 100826 / MSB8): ackA (Q9WYB1)
- Thermotoga petrophila (strain ATCC BAA-488 / DSM 13995 / JCM 10881 / RKU-1): ackA (A5IKE7)
- Thermotoga sp. (strain RQ2): ackA (B1L9M9)
- Treponema denticola (strain ATCC 35405 / DSM 14222 / CIP 103919 / JCM 8153 / KCTC 15104): ackA (Q73P66)
- Treponema pallidum (strain DSM 117211 / Nichols): ackA (O83489)
- Treponema pallidum subsp. pallidum (strain SS14): ackA (B2S371)
- Trichlorobacter lovleyi (strain ATCC BAA-1151 / DSM 17278 / SZ) (Geobacter lovleyi): ackA (B3EB76)
- Trichormus variabilis (strain ATCC 29413 / PCC 7937) (Anabaena variabilis): ackA (Q3MFX2)
- Vibrio campbellii (strain ATCC BAA-1116): ackA (A7MVE1)
- Vibrio cholerae serotype O1 (strain ATCC 39315 / El Tor Inaba N16961): ackA1 (Q9KT07), ackA2 (Q9KMT5)
- Vibrio parahaemolyticus serotype O3:K6 (strain RIMD 2210633): ackA1 (Q87MZ4), ackA2 (Q87IJ5)
- Vibrio vulnificus (strain CMCP6): ackA1 (Q8DAH8), ackA2 (Q8D7K4)
- Vibrio vulnificus (strain YJ016): ackA1 (Q7MJM8), ackA2 (Q7MEL2)
- Wigglesworthia glossinidia brevipalpis: ackA (Q8D320)
- Yersinia pestis: ackA (Q8ZDJ6)
- Yersinia pestis (strain Pestoides F): ackA (A4TM44)
- Yersinia pestis bv. Antiqua (strain Angola): ackA (A9R6M9)
- Yersinia pestis bv. Antiqua (strain Antiqua): ackA (Q1C6A1)
- Yersinia pestis bv. Antiqua (strain Nepal516): ackA (Q1CHP3)
- Yersinia pseudotuberculosis serotype I (strain IP32953): ackA (Q668Z0)
- Yersinia pseudotuberculosis serotype IB (strain PB1/+): ackA (B2K830)
- Yersinia pseudotuberculosis serotype O:1b (strain IP 31758): ackA (A7FGP4)
- Yersinia pseudotuberculosis serotype O:3 (strain YPIII): ackA (B1JGK4)

This is EC 2.7.2.1, acetate kinase.
Other names: acetate kinase (phosphorylating); acetic kinase; acetokinase; AK
Class: Transferases (EC 2.-.-.-) > Transferring phosphorus-containing groups (EC 2.7.-.-) > Phosphotransferases with a carboxy group as acceptor (EC 2.7.2.-)
Comments:
- While purified enzyme from Escherichia coli is specific for acetate, others have found that the enzyme can also use propanoate as a substrate, but more slowly.
- Acetate can be converted into the key metabolic intermediate acetyl-CoA by coupling acetate kinase with EC 2.3.1.8.
- Both this enzyme and EC 2.7.2.15 play important roles in the production of propanoate.
